Protein network clusters and pathways enriched by differentially expressed genes in G2 female white adipose tissue
Transgenerational diabetogenic effects of preconception exposure to inorganic arsenic in C57BL/6 mice are associated with dysregulation of DNA methylation and gene expression in G1 and G2 offspring. Bingzhen Shang, et al. Arch Toxicol. 2025 Oct;99(10). PMC12591086, F5

Protein network clusters and pathways enriched by differentially expressed genes in G2 female white adipose tissue. Red: Insulin signaling pathway; Purple: Response to insulin; Blue: Response to glucose. (Asterisks mark genes that contained differentially methylated CpG sites, see Table 5B)

Automatic matches of the figure's words to Homo sapiens gene names (unchecked): SRSF5, SRSF3, CBLB, TNFSF10, OGT, STXBP4, RAB10, VAMP2, CBL, SLC2A8, SOS2, PPP1R3E, CEACAM1, EPM2AIP1, CAPN10, WDTC1, PIK3R2, LYN, SOS1, BAD, ZBED3, IGF2, KRAS, MAP2K2, BRAF, HRAS, PTEN, MAP2K1, AKT3, GSK3B, SIRT1, PARP1, GSK3A, MAPK1, RAB12, IKBKB, RPS6KB1, EIF4E, PRKAR2A, PRKAB1, PPARG, RB1, INHBB, G6PC3, SP1, SESN2, GSTP1, KLF15, KIF15, KAT2B, SCAP, RETN
Automatic matches of the figure's words to Mus musculus gene names (unchecked): Srsf5, Srsf3, Cblb, Tnfsf10, Ogt, Stxbp4, Rab10, Vamp2, Cbl, Slc2a8, Sos2, Ppp1r3e, Mup5, Ceacam1, Epm2aip1, Capn10, Wdtc1, Pik3r2, Lyn, Sos1, Bad, Zbed3, Igf2, Kras, Map2k2, Braf, Hras, Pten, Map2k1, Akt3, Gsk3b, Sirt1, Parp1, Gsk3a, Mapk1, Rab12, Ikbkb, Rps6kb1, Eif4e, Prkar2a, Prkab1, Pparg, Rb1, Inhbb, G6pc3, Sp1, Sesn2, Gstp1, Klf15, Kif15, Kat2b, Scap, Retn
